Organism: Leishmania donovani

Member: Deoxyhypusine synthase, UniProt B5APK2, EC 2.5.1.46
  [eIF5A protein]-L-lysine + spermidine = [eIF5A protein]-deoxyhypusine + propane-1,3-diamine [RHEA:33299] PMID:19880510
  Cofactors: NAD(+)
  Regulation: N1-guanyl-1,7-diaminoheptane has a small inhibitory effect on activity.
  Function: Catalyzes the NAD-dependent oxidative cleavage of spermidine and the subsequent transfer of the butylamine moiety of spermidine to the epsilon-amino group of a specific lysine residue of the eIF-5A precursor protein to form the intermediate deoxyhypusine residue.
  Evidence for the pathway: curator inference
Member: Deoxyhypusine hydroxylase, gene DOHH, UniProt D9IFD5, EC 1.14.99.29
  [eIF5A protein]-deoxyhypusine + AH2 + O2 = [eIF5A protein]-hypusine + A + H2O [RHEA:14101] PMID:22438895
  Cofactors: Fe(2+)
  Regulation: Inhibited by metal chelators ciclopirox olamine and mimosine, both of which also significantly inhibit growth. Kojic acid has no effect on activity.
  Evidence for the pathway: by similarity

Pathway: eIF5A hypusination (protein modification) in Leishmania donovani.
